Monogalactosyldiacylglycerol (1-(9Z)-octadecenoyl,2-(7Z,10Z)-hexadecadienoyl, 18:1(9Z)/16:2(7Z,10Z)) (cpd30373) in ModelSEED biochemistry

Formed in:
- H2O + Digalactosyldiacylglycerol (1-(9Z)-octadecenoyl,2-(7Z,10Z)-hexadecadienoyl, 18:1(9Z)/16:2(7Z,10Z)) <=> Galactose + Monogalactosyldiacylglycerol (1-(9Z)-octadecenoyl,2-(7Z,10Z)-hexadecadienoyl, 18:1(9Z)/16:2(7Z,10Z)) (rxn34901)
- 4 NADPH + O2 + Oxidizedferredoxin + Monogalactosyldiacylglycerol (1-(9Z)-octadecenoyl,2-(7Z)-hexadecenoyl, 18:1(9Z)/16:1(7Z)) <=> 2 H2O + 4 NADP + Reducedferredoxin + Monogalactosyldiacylglycerol (1-(9Z)-octadecenoyl,2-(7Z,10Z)-hexadecadienoyl, 18:1(9Z)/16:2(7Z,10Z)) (rxn34987)
Consumed in:
- 4 NADPH + O2 + Oxidizedferredoxin + Monogalactosyldiacylglycerol (1-(9Z)-octadecenoyl,2-(7Z,10Z)-hexadecadienoyl, 18:1(9Z)/16:2(7Z,10Z)) <=> 2 H2O + 4 NADP + Reducedferredoxin + Monogalactosyldiacylglycerol (1-(9Z)-octadecenoyl,2-(7Z,10Z,13Z)-hexadecatrienoyl, 18:1(9Z)/16:3(7Z,10Z,13Z)) (rxn34977)
- 4 NADPH + O2 + Oxidizedferredoxin + Monogalactosyldiacylglycerol (1-(9Z)-octadecenoyl,2-(7Z,10Z)-hexadecadienoyl, 18:1(9Z)/16:2(7Z,10Z)) <=> 2 H2O + 4 NADP + Reducedferredoxin + Monogalactosyldiacylglycerol (1-(9Z,12Z)-octadecadienoyl,2-(7Z,10Z)-hexadecadienoyl, 18:2(9Z,12Z)/16:2(7Z,10Z)) (rxn34991)